Organism: Homo sapiens

Regulation collected from pathway and interaction resources:
- Signalling regulators without a cited paper, each inhibits [this gene product]: SNCA [Wang]
- AR (Androgen receptor) regulates transcription of [this gene product] [HTRIdb; PMID 20610535]
- hsa-miR-421 targets the mRNA of [this gene product] [miRTarBase; PMID 32884301]
- Binding partners, no direction known: EXOC5 [HINT, HuRI, IntAct; PMID 33961781, 32296183]

Intercellular roles and location: intracellular

Target: EXOC6B
Identifier: Q9Y2D4
Protein name: Exocyst complex component 6B